A biochemical reaction

Equation:
17alpha-Hydroxyprogesterone + 2 Reduced ferredoxin + Oxygen + 2 H+ <=> 21-Deoxycortisol + 2 Oxidized ferredoxin + H2O

Compounds:
- H2O (C00001, H2O)
- Oxygen (C00007, O2)
- H+ (C00080, H)
- Reduced ferredoxin (C00138)
- Oxidized ferredoxin (C00139)
- 17alpha-Hydroxyprogesterone (C01176, C21H30O3)
- 21-Deoxycortisol (C05497, C21H30O4)

Substrate-product pairs:
- 17alpha-Hydroxyprogesterone / 21-Deoxycortisol (RC00661)

Pathways:
- Steroid hormone biosynthesis (map00140)

The reaction described above: steroid,reduced-adrenal-ferredoxin:oxygen oxidoreductase (11-hydroxylating)
KEGG reaction R03329

Enzymes:
- 1.99.1.8 Deleted entry (EC 1.14.15.4)

Orthologs:
- steroid 11beta-monooxygenase (CYP11B1, K00497): human CYP11B1
- steroid 11beta-monooxygenase / corticosterone 18-monooxygenase (CYP11B2, K07433): human CYP11B2

Comment:
- Oxidized ferredoxin is reduced by NADPH (see R01195)
